EC 3.3.2.10: soluble epoxide hydrolase (BRENDA) (part 8 of 26)

Inhibitors (-) (continued):
- 12[3-adamantane-1-yl-ureido]-dodecanoic acid (i.e. AUDA); Mus musculus [Luria 2009]
- 13-(heptanoylamino)tridec-5-ynoic acid; Bos taurus, Homo sapiens [Falck 2009]
- 13-[(pentylcarbamoyl)amino]tridec-8-ynoic acid; Bos taurus, Homo sapiens [Falck 2009]
- 13-[methyl[methyl(pentyl)carbamoyl]amino]tridec-5-ynoic acid; Bos taurus, Homo sapiens [Falck 2009]
- 2,2'-Dithiopyridine (66% inhibition at 1 mM at pH 7.4); Mus musculus [Dietze 1993a]
- 2,2'-Dithiopyridine (73% inhibition at 1 mM at pH 7.4); Homo sapiens [Dietze 1993a]
- 2,3-epoxy-1,3-diphenyl-propan-1-one (IC50: 0.0029 mM); Mus musculus [Morisseau 2000]
- 2,3-epoxy-1,3-diphenyl-propan-1-one (IC50: 0.0034 mM); Solanum tuberosum [Morisseau 2000]
- 2,3-epoxy-1,3-diphenyl-propan-1-one (IC50: 0.023 mM); Arabidopsis thaliana [Morisseau 2000]
- 2,3-epoxy-1-(4-bromophenyl)-3-phenyl-propan-1-one (IC50: 0.0006 mM); Mus musculus [Morisseau 2000]
- 2,3-epoxy-1-(4-bromophenyl)-3-phenyl-propan-1-one (IC50: 0.00089 mM); Solanum tuberosum [Morisseau 2000]
- 2,3-epoxy-1-(4-bromophenyl)-3-phenyl-propan-1-one (IC50: 0.013 mM); Arabidopsis thaliana [Morisseau 2000]
- 2,3-epoxy-1-(4-ethylphenyl)-3-phenyl-propan-1-one (IC50: 0.0014 mM); Solanum tuberosum [Morisseau 2000]
- 2,3-epoxy-1-(4-ethylphenyl)-3-phenyl-propan-1-one (IC50: 0.0017 mM); Mus musculus [Morisseau 2000]
- 2,3-epoxy-1-(4-ethylphenyl)-3-phenyl-propan-1-one (IC50: 0.03 mM); Arabidopsis thaliana [Morisseau 2000]
- 2,3-epoxy-1-(4-fluorophenyl)-3-phenyl-propan-1-one (IC50: 0.0012 mM); Solanum tuberosum [Morisseau 2000]
- 2,3-epoxy-1-(4-fluorophenyl)-3-phenyl-propan-1-one (IC50: 0.0018 mM); Mus musculus [Morisseau 2000]
- 2,3-epoxy-1-(4-fluorophenyl)-3-phenyl-propan-1-one (IC50: 0.022 mM); Arabidopsis thaliana [Morisseau 2000]
- 2,3-epoxy-1-(4-methoxyphenyl)-3-phenyl-propan-1-one (IC50: 0.00021 mM); Solanum tuberosum [Morisseau 2000]
- 2,3-epoxy-1-(4-methoxyphenyl)-3-phenyl-propan-1-one (IC50: 0.00032 mM); Mus musculus [Morisseau 2000]
- 2,3-epoxy-1-(4-methoxyphenyl)-3-phenyl-propan-1-one (IC50: 0.0054 mM); Arabidopsis thaliana [Morisseau 2000]
- 2,3-epoxy-1-(4-nitroxyphenyl)-3-phenyl-propan-1-one (IC50: 0.0015 mM); Mus musculus [Morisseau 2000]
- 2,3-epoxy-1-(4-nitroxyphenyl)-3-phenyl-propan-1-one (IC50: 0.016 mM); Arabidopsis thaliana [Morisseau 2000]
- 2,3-epoxy-1-(4-nitroxyphenyl)-3-phenyl-propan-1-one (IC50: 0.019 mM); Solanum tuberosum [Morisseau 2000]
- 2,3-epoxy-1-(4-phenylphenyl)-3-phenyl-propan-1-one (IC50: 0.00137 mM); Mus musculus [Morisseau 2000]
- 2,3-epoxy-1-(4-phenylphenyl)-3-phenyl-propan-1-one (IC50: 0.0025 mM); Solanum tuberosum [Morisseau 2000]
- 2,3-epoxy-3-(4-bromophenyl)-1-phenyl-propan-1-one (IC50: 0.00012 mM); Solanum tuberosum [Morisseau 2000]
- 2,3-epoxy-3-(4-bromophenyl)-1-phenyl-propan-1-one (IC50: 0.0007 mM); Mus musculus [Morisseau 2000]
- 2,3-epoxy-3-(4-bromophenyl)-1-phenyl-propan-1-one (IC50: 0.0022 mM); Arabidopsis thaliana [Morisseau 2000]
- 2,3-epoxy-3-(4-ethylphenyl)-1-phenyl-propan-1-one (IC50: 0.00016 mM); Solanum tuberosum [Morisseau 2000]
- 2,3-epoxy-3-(4-ethylphenyl)-1-phenyl-propan-1-one (IC50: 0.0019 mM); Mus musculus [Morisseau 2000]
- 2,3-epoxy-3-(4-ethylphenyl)-1-phenyl-propan-1-one (IC50: 0.0056 mM); Arabidopsis thaliana [Morisseau 2000]
- 2,3-epoxy-3-(4-fluorophenyl)-1-phenyl-propan-1-one (IC50: 0.00048 mM); Solanum tuberosum [Morisseau 2000]
- 2,3-epoxy-3-(4-fluorophenyl)-1-phenyl-propan-1-one (IC50: 0.0013 mM); Mus musculus [Morisseau 2000]
- 2,3-epoxy-3-(4-fluorophenyl)-1-phenyl-propan-1-one (IC50: 0.0047 mM); Arabidopsis thaliana [Morisseau 2000]
- 2,3-epoxy-3-(4-methoxyphenyl)-1-phenyl-propan-1-one (IC50: 0.00019 mM); Solanum tuberosum [Morisseau 2000]
- 2,3-epoxy-3-(4-methoxyphenyl)-1-phenyl-propan-1-one (IC50: 0.0002 mM); Mus musculus [Morisseau 2000]
- 2,3-epoxy-3-(4-methoxyphenyl)-1-phenyl-propan-1-one (IC50: 0.0028 mM); Arabidopsis thaliana [Morisseau 2000]
- 2,3-epoxy-3-(4-n-butylphenyl)-1-phenyl-propan-1-one (IC50: 0.00015 mM); Mus musculus [Morisseau 2000]
- 2,3-epoxy-3-(4-n-butylphenyl)-1-phenyl-propan-1-one (IC50: 0.0017 mM); Arabidopsis thaliana [Morisseau 2000]
- 2,3-epoxy-3-(4-nitrophenyl)-1-phenyl-propan-1-one (IC50: 0.00018 mM); Mus musculus [Morisseau 2000]
- 2,3-epoxy-3-(4-nitrophenyl)-1-phenyl-propan-1-one (IC50: 0.00038 mM); Solanum tuberosum [Morisseau 2000]
- 2,3-epoxy-3-(4-nitrophenyl)-1-phenyl-propan-1-one (IC50: 0.011 mM); Arabidopsis thaliana [Morisseau 2000]
- 2,3-epoxy-3-(4-phenylphenyl)-1-phenyl-propan-1-one (IC50: 0.00014 mM); Mus musculus [Morisseau 2000]
- 2,4-dichloro-N-[4-[3-methyl-5-(trifluoromethyl)-1H-pyrazol-1-yl]phenyl]benzamide; Mus musculus [Marino 2009]
- 2-(1-methyl-1H-pyrazol-4-yl)-1H-benzimidazole; Homo sapiens [Amano 2014]
- 2-(2,4-dichlorophenyl)-1-[6-(methylsulfonyl)-3,4-dihydro-1'H-spiro[chromene-2,4'-piperidin]-1'-yl]ethanone; Homo sapiens, Rattus norvegicus [Shen 2009a]
- 2-(2,6-dihydroxyphenyl)-3,5,7-trihydroxy-4H-1-benzopyran-4-one (12.34% inhibition); Homo sapiens [Liu 2019]
- 2-(2-fluorophenyl)-N-[(5-methylthiophen-2-yl)methyl]ethan-1-amine; Homo sapiens [Amano 2015]
- 2-(2-naphthyl)-3-(phenylsulfinyl)oxirane (IC50 is 0.070 mM); Homo sapiens [Morisseau 1998]
- 2-(2-naphthyl)-3-(phenylsulfinyl)oxirane (IC50 is 0.073 mM); Mus musculus [Morisseau 1998]
- 2-(3,4-dihydroxy-5-methoxyphenyl)-5,7-dihydroxy-1-benzopyran-1-ium-3-yl beta-D-glucopyranoside (mixed-type inhibition); Homo sapiens [Kim 2018]
- 2-(3,4-dihydroxyphenyl)-5,7-dihydroxy-1-benzopyran-1-ium (noncompetitive inhibition); Homo sapiens [Kim 2018]
- 2-(3,4-dihydroxyphenyl)-5,7-dihydroxy-1-benzopyran-1-ium-3-yl beta-D-glucopyranoside (noncompetitive inhibition); Homo sapiens [Kim 2018]
- 2-([[2-(adamantan-1-yl)ethyl]amino]methyl)phenol; Homo sapiens [Amano 2015]
- 2-(benzylamino)-N-[4-[3-(pyridin-3-yl)-5-(trifluoromethyl)-1H-pyrazol-1-yl]phenyl]pyridine-3-carboxamide; Mus musculus [Marino 2009]
- 2-(hydroxymethyl)-N-[4-(trifluoromethoxy)phenyl]piperidine-1-carboxamide; Rattus norvegicus [Eldrup 2010]
- 2-(piperazin-1-yl)pyridine-3-carbonitrile; Homo sapiens [Amano 2015]
- 2-(tricyclo[3.3.1.13,7]dec-1-yl)-N-[1-(trifluoroacetyl)piperidin-4-yl]acetamide; Canis lupus familiaris, Homo sapiens [Tsai 2010]
- 2-[(4-[3-[3-(pyridin-4-yl)-1,2,4-oxadiazol-5-yl]propanoyl]piperazin-1-yl)methyl]-4H-pyrido[1,2-a]pyrimidin-4-one; Homo sapiens [Gurung 2018]
- 2-[1-[(2S)-2-methylbutanoyl]piperidin-4-yl]-N-[4-(trifluoromethoxy)phenyl]acetamide; Homo sapiens, Rattus norvegicus [Lee 2014]
- 2-[2-(adamantan-1-yl)ethyl]-N-(3,5-dimethyladamantan-1-yl)hydrazine-1-carboxamide; Homo sapiens, Mus musculus, Rattus norvegicus [Burmistrov 2018]
- 2-[2-(adamantan-1-yl)ethyl]-N-[(adamantan-1-yl)methyl]hydrazine-1-carboxamide; Homo sapiens, Mus musculus, Rattus norvegicus [Burmistrov 2018]
- 2-[3-(adamantan-1-yl)propyl]-N-(3,5-dimethyladamantan-1-yl)hydrazine-1-carboxamide; Homo sapiens, Mus musculus, Rattus norvegicus [Burmistrov 2018]
- 2-[4-(N-((2-trifluoromethyl)benzyl )benzamide)]-cyclopropanecarboxylic acid; Homo sapiens [Bloecher 2016]
- 2-[methoxy(phenyl)methyl]-3-(2-naphthyl)oxirane (IC50 is 0.00048 mM); Mus musculus [Morisseau 1998]
- 2-[methoxy(phenyl)methyl]-3-(2-naphthyl)oxirane (IC50 is 0.00134 mM); Homo sapiens [Morisseau 1998]
- 2-Bromo-4'-nitroacetophenone; Homo sapiens, Macaca mulatta, Mus musculus, Oryctolagus cuniculus, Rattus norvegicus [Wixtrom 1985]
- 2-Bromo-4'-nitroacetophenone (81% inhibition at 1 mM at pH 7.4); Mus musculus [Dietze 1993a]
- 2-Bromo-4'-nitroacetophenone (complete inhibition at 1 mM at pH 7.4); Homo sapiens [Dietze 1993a]
- 2-cyclohexa-1,5-dien-1-yl-3-(phenylsulfinyl)oxirane (IC50 is 0.00031 mM); Homo sapiens [Morisseau 1998]
- 2-cyclohexa-1,5-dien-1-yl-3-(phenylsulfinyl)oxirane (IC50 is 0.0023 mM); Mus musculus [Morisseau 1998]
- 2-cyclohexa-1,5-dien-1-yl-3-[methoxy(phenyl)methyl]oxirane (IC50 is 0.034 mM); Homo sapiens [Morisseau 1998]
- 2-cyclohexa-1,5-dien-1-yl-3-[methoxy(phenyl)methyl]oxirane (IC50 is 0.103 mM); Mus musculus [Morisseau 1998]
- 2-cyclohexyl-N-[3-(3-morpholin-4-ylpropoxy)phenyl]acetamide; Homo sapiens [Anandan 2009]
- 2-cyclopentyl-N-(1,3-thiazol-2-yl)acetamide; Homo sapiens [Amano 2014]
- 2-ethyl 3-[4-(N-(4-fluoro(2-trifluoromethyl)benzyl)-benzamide)]propionic acid; Homo sapiens [Bloecher 2016]
- 2-ethyl-3-[3-(N-((2-trifluoromethyl)benzyl)benzamide)]-propionic acid; Homo sapiens [Bloecher 2016]
- 2-ethyl-3-[4-(N-((2-bromo)benzyl)benzamide)]propionic acid (34% inhibition at 0.01 mM, pH 7.0, 22°C); Homo sapiens [Bloecher 2016]
- 2-ethyl-3-[4-(N-((2-chloro)benzyl)benzamide)]propionic acid (20% inhibition at 0.01 mM, pH 7.0, 22°C); Homo sapiens [Bloecher 2016]
- 2-ethyl-3-[4-(N-((2-methyl)benzyl)benzamide)]propionic acid (25% inhibition at 0.01 mM, pH 7.0, 22°C); Homo sapiens [Bloecher 2016]
- 2-ethyl-3-[4-(N-((2-trifluoromethoxy)benzyl)benzamide)]-propionic acid (23% inhibition at 0.01 mM, pH 7.0, 22°C); Homo sapiens [Bloecher 2016]
- 2-ethyl-3-[4-(N-((2-trifluoromethyl)benzyl)benzamide)]-propionic acid; Homo sapiens [Bloecher 2016]
- 2-ethyl-3-[4-(N-((4-chloro)benzyl)benzamide)]propionic acid; Homo sapiens [Bloecher 2016]
- 2-ethyl-3-[4-(N-((4-fluoro)benzyl)benzamide)]propionic acid (28% inhibition at 0.01 mM, pH 7.0, 22°C); Homo sapiens [Bloecher 2016]
- 2-ethyl-3-[4-(N-((4-methoxy)benzyl)benzamide)]propionic acid (34% inhibition at 0.01 mM, pH 7.0, 22°C); Homo sapiens [Bloecher 2016]
- 2-ethyl-3-[4-(N-((4-phenoxy)benzyl)benzamide)]propionic acid; Homo sapiens [Bloecher 2016]
- 2-ethyl-3-[4-(N-((4-trifluoromethoxy)benzyl)benzamide)]-propionic acid; Homo sapiens [Bloecher 2016]
- 2-ethyl-3-[4-(N-((4-trifluoromethyl)benzyl)benzamide)]-propionic acid; Homo sapiens [Bloecher 2016]
- 2-ethyl-3-[4-(N-(4-methoxy(2-trifluoromethyl)benzyl)-benzamide)]propionic acid; Homo sapiens [Bloecher 2016]
- 2-ethyl-3-[4-(N-benzylbenzamide)]propionic acid (4% inhibition at 0.01 mM, pH 7.0, 22°C); Homo sapiens [Bloecher 2016]
- 2-hydroxy-N-[3-(3-morpholin-4-ylpropoxy)phenyl]-2-[(3S,5S)-tricyclo[3.3.1.13,7]dec-1-yl]acetamide; Homo sapiens [Anandan 2009]
- 2-hydroxy-N-[3-(3-morpholin-4-ylpropoxy)phenyl]-3-[(3S,5S)-tricyclo[3.3.1.13,7]dec-1-yl]propanamide; Homo sapiens [Anandan 2009]
- 2-hydroxy-N-[3-(3-morpholin-4-ylpropoxy)phenyl]-4-[(3S,5S)-tricyclo[3.3.1.13,7]dec-1-yl]butanamide; Homo sapiens [Anandan 2009]
- 2-methoxy-4-[7-methoxy-3-methyl-5-[(1E)-prop-1-en-1-yl]-1-benzofuran-2-yl]phenol (82.46% inhibition); Homo sapiens [Liu 2019]
- 2-methyl 3-[4-(N-((2-Trifluoromethyl)benzyl)benzamide)]-propionic acid; Homo sapiens [Bloecher 2016]
- 2-methyl-N-[4-(trifluoromethoxy)phenyl]piperidine-1-carboxamide; Rattus norvegicus [Eldrup 2010]
- 2-methylglycidyl 4-nitrobenzoate (IC50 for the S-enantiomer is 0.717 mM, the R-enantiomer shows 25% inhibition at 0.2 mM); Mus musculus [Dietze 1993b]
- 2-naphthyl(3-phenyloxiran-2-yl)methanone (IC50 is 0.00028 mM); Homo sapiens [Morisseau 1998]
- 2-naphthyl(3-phenyloxiran-2-yl)methanone (IC50 is 0.0014 mM); Mus musculus [Morisseau 1998]
- 2-phenyl-3-[4-(N-((2-trifluoromethyl)benzyl)benzamide)]-propionic acid; Homo sapiens [Bloecher 2016]
- 2-propyl-3-[4-(N-((2-trifluoromethyl)benzyl)benzamide)]-propionic acid; Homo sapiens [Bloecher 2016]
- 3,3-dimethylglycidyl 4-nitrobenzoate (IC50 for the S-enantiomer is 0.012 mM, 23% inhibition at 5 mM of the R-enantiomer); Mus musculus [Dietze 1993b]
- 3,4-dihydro-1'H-spiro[chromene-2,4'-piperidin]-1'-yl[4-(trifluoromethyl)phenyl]methanone; Homo sapiens, Rattus norvegicus [Shen 2009a]
- 3-(2-amino-1,3-thiazol-4-yl)-5-methyl-1-(tetrahydrofuran-2-ylmethyl)-1H-pyrrol-2-ol; Homo sapiens [Amano 2014]
- 3-(3-amino-3-oxopropyl)-N-(4-chlorophenyl)-3-phenylpiperidine-1-carboxamide; Homo sapiens, Rattus norvegicus [Shen 2009b]
- 3-(4-fluorophenyl)-3-(4-methanesulfonyl-phenyl)-propylamine; Homo sapiens, Rattus norvegicus [Eldrup 2009]
- 3-([[(adamantan-1-yl)methyl]carbamoyl]amino)adamantan-1-yl trifluoroacetate; Homo sapiens, Mus musculus, Rattus norvegicus [Burmistrov 2018]
- 3-([cis-4-[(tricyclo[3.3.1.13,7]dec-1-ylcarbamoyl)amino]cyclohexyl]oxy)benzoic acid; Canis lupus familiaris, Homo sapiens [Tsai 2010]
- 3-(hydroxymethyl)-N-(1-phenylethyl)piperidine-1-carboxamide; Rattus norvegicus [Eldrup 2010]
- 3-(hydroxymethyl)-N-(2-methylbenzyl)piperidine-1-carboxamide; Rattus norvegicus [Eldrup 2010]
- 3-(hydroxymethyl)-N-(3-methylbenzyl)piperidine-1-carboxamide; Rattus norvegicus [Eldrup 2010]
- 3-(hydroxymethyl)-N-(4-methylbenzyl)piperidine-1-carboxamide; Rattus norvegicus [Eldrup 2010]
- 3-(hydroxymethyl)-N-[4-(trifluoromethoxy)phenyl]piperidine-1-carboxamide; Rattus norvegicus [Eldrup 2010]
- 3-[1-[(4-chlorophenyl)carbamoyl]-3-(pyridin-2-yl)piperidin-3-yl]propanoic acid; Homo sapiens, Rattus norvegicus [Shen 2009b]
- 3-[1-[(4-chlorophenyl)carbamoyl]-3-(pyridin-3-yl)piperidin-3-yl]propanoic acid; Homo sapiens, Rattus norvegicus [Shen 2009b]
- 3-[1-[(4-chlorophenyl)carbamoyl]-3-(pyridin-4-yl)piperidin-3-yl]propanoic acid; Homo sapiens, Rattus norvegicus [Shen 2009b]
- 3-[1-[(4-chlorophenyl)carbamoyl]-3-[3-(trifluoromethyl)phenyl]piperidin-3-yl]propanoic acid; Homo sapiens, Rattus norvegicus [Shen 2009b]
- 3-[1-[(4-chlorophenyl)carbamoyl]-3-[4-(trifluoromethyl)phenyl]piperidin-3-yl]propanoic acid; Homo sapiens, Rattus norvegicus [Shen 2009b]
- 3-[1-[(4-chlorophenyl)carbamoyl]-3-phenylpiperidin-3-yl]propanoic acid; Homo sapiens, Rattus norvegicus [Shen 2009b]
- 3-[3-(biphenyl-4-yl)-1-[(4-chlorophenyl)carbamoyl]piperidin-3-yl]propanoic acid; Homo sapiens, Rattus norvegicus [Shen 2009b]
- 3-[4-(benzyloxy)phenyl]propan-1-ol; Homo sapiens [Amano 2015]
- 3-[4-(N-((2-trifluoromethyl)benzyl)benzamide)]propionic acid; Homo sapiens [Bloecher 2016]
- 3-[4-[(1-[[(1R,3S)-2,2-dimethyl-3-phenylcyclopropyl]carbamoyl]piperidin-4-yl)oxy]phenyl]propanoic acid; Homo sapiens, Rattus norvegicus [Takai 2015]
- 3-[4-[(1-[[(1S,2R)-2-phenylcyclopropyl]carbamoyl]piperidin-4-yl)oxy]phenyl]propanoic acid; Homo sapiens, Rattus norvegicus [Takai 2015]
- 3-[4-[(1-[[(1S,2R,3R)-2-methyl-3-phenylcyclopropyl]carbamoyl]piperidin-4-yl)oxy]phenyl]propanoic acid; Homo sapiens, Rattus norvegicus [Takai 2015]
- 3-[4-[(1-[[(1s,2R,3S)-2,3-bis(4-fluorophenyl)cyclopropyl]carbamoyl]piperidin-4-yl)oxy]phenyl]propanoic acid; Homo sapiens, Rattus norvegicus [Takai 2015]
- 3-[4-[(1-[[(1s,2R,3S)-2,3-diphenylcyclopropyl]carbamoyl]piperidin-4-yl)oxy]phenyl]propanoic acid; Homo sapiens, Rattus norvegicus [Takai 2015]
- 3-[4-[(1-[[(1S,2S,3R)-2-methyl-3-phenylcyclopropyl]carbamoyl]piperidin-4-yl)oxy]phenyl]propanoic acid; Homo sapiens, Rattus norvegicus [Takai 2015]
- 3-methyl-3-phenyl-N-(4-(pyridin-3-yl)benzyl)piperidine-1-carboxamide; Homo sapiens, Rattus norvegicus [Shen 2009b]
- 3-methyl-3-phenyl-N-(pyridin-4-yl)piperidine-1-carboxamide; Homo sapiens, Rattus norvegicus [Shen 2009b]
- 3-methyl-3-phenyl-N-[3-(pyridin-3-yl)propyl]piperidine-1-carboxamide; Homo sapiens, Rattus norvegicus [Shen 2009b]
- 3-methyl-3-phenyl-N-[3-[(1S,2S)-2-phenylcyclopropyl]benzyl]piperidine-1-carboxamide; Homo sapiens, Rattus norvegicus [Shen 2009b]
- 3-methyl-3-phenyl-N-[3-[2-(quinoxalin-6-yl)ethyl]benzyl]piperidine-1-carboxamide; Homo sapiens, Rattus norvegicus [Shen 2009b]
- 3-methyl-3-phenyl-N-[[2'-(trifluoromethyl)biphenyl-4-yl]methyl]piperidine-1-carboxamide; Homo sapiens, Rattus norvegicus [Shen 2009b]
- 3-methyl-N-[4-(trifluoromethoxy)phenyl]piperidine-1-carboxamide; Rattus norvegicus [Eldrup 2010]
- 3-morpholinosydnonimine (i.e. SIN-1, a peroxonitrite generator, causes nitration on several tyrosine residues including Tyr383 and Tyr466. 1-adamantyl-3-cyclohexylurea in vitro decreases sensitivity to SIN-1); Homo sapiens, Mus musculus [Barbosa-Sicard 2009]
- 4'-(methylsulfonyl)-N-[4-[3-(pyridin-3-yl)-5-(trifluoromethyl)-1H-pyrazol-1-yl]phenyl]biphenyl-3-carboxamide; Mus musculus [Marino 2009]
- 4'-[([2-(trifluoromethyl)phenyl]methyl)carbamoyl][1,1'-biphenyl]-3-carboxylic acid; Homo sapiens [Bloecher 2016]
- 4'-[([2-(trifluoromethyl)phenyl]methyl)carbamoyl][1,1'-biphenyl]-4-carboxylic acid; Homo sapiens [Bloecher 2016]
- 4'-azidochalcone oxide; Mus musculus [Hammock 1986]
- 4'-fluorochalcone oxide; Mus musculus [Chang 1991]
- 4'-hydroxy-N-(2-phenylcyclopropyl)-3',4'-dihydro-1H-spiro[piperidine-4,2'-pyrano[3,2-b]pyridine]-1-carboxamide; Homo sapiens, Rattus norvegicus [Shen 2009a]
- 4'-methylchalcone oxide; Mus musculus [Chang 1991]
- 4'-phenylchalcone oxide; Mus musculus [Hammock 1986]
- 4,4-diphenyl-N-(pyridin-3-yl)-butyramide; Homo sapiens, Rattus norvegicus [Eldrup 2009]
- 4,5-dimethoxy-2-nitrophenyl 4-[(2,4-dichlorobenzyl)carbamoyl]piperidine-1-carboxylate (71% inhibition at 200 nM); Homo sapiens [Xie 2009]
- 4-((4-(3-(adamantan-1-yl)ureido)trans-cyclohexyl)oxy)benzoic acid; Homo sapiens, Mus musculus, Rattus norvegicus [Burmistrov 2018]
- 4-((4-[3-(2-oxo-1-adamantyl)-ureido]cyclohexyl)oxy)benzoic acid; Homo sapiens [Butov 2017a]
- 4-((4-[3-(2-oxoadamant-1-yl)ureido]cyclohexyl)oxy)benzoic acid; Homo sapiens [Butov 2017a]
- 4-((4-[3-(3,5,7-trimethyladamant-1-yl)ureido]cyclohexyl)oxy)benzoic acid; Homo sapiens [Butov 2017a]
- 4-((4-[3-(3,5-dimethyladamant-1-yl)ureido]cyclohexyl)oxy)benzoic acid; Homo sapiens [Butov 2017a]
- 4-((4-[3-(3-chloroadamant-1-yl)ureido]cyclohexyl)oxy)benzoic acid; Homo sapiens [Butov 2017a]
- 4-((4-[3-(3-ethyladamant-1-yl)ureido]cyclohexyl)oxy)benzoic acid; Homo sapiens [Butov 2017a]
- 4-((4-[3-(3-ethyladamant-1-ylmethyl)ureido]cyclohexyl)oxy)benzoic acid; Homo sapiens [Butov 2017a]
- 4-((4-[3-(3-methyladamant-1-yl)ureido]cyclohexyl)oxy)benzoic acid; Homo sapiens [Butov 2017a]
- 4-((4-[3-(adamant-!-ylmethyl)ureido]cyclohexyl)oxy)benzoic acid; Homo sapiens [Butov 2017a]
- 4-(1,2,4-oxadiazol-3-yl)-N-(2-phenylcyclopropyl)piperidine-1-carboxamide; Homo sapiens [Shen 2009d]
- 4-(1,3,4-oxadiazol-2-yl)-N-(2-phenylcyclopropyl)piperidine-1-carboxamide; Homo sapiens [Shen 2009d]
- 4-(1,3-benzoxazol-2-yl)-N-(2-phenylcyclopropyl)piperidine-1-carboxamide; Homo sapiens [Shen 2009d]
- 4-(1-methyl-1H-1,2,3-triazol-4-yl)-N-(2-phenylcyclopropyl)piperidine-1-carboxamide; Homo sapiens [Shen 2009d]
- 4-(1H-pyrrol-1-yl)-N-[4-(trifluoromethoxy)phenyl]-piperidinecarboxamide; Rattus norvegicus [Eldrup 2010]
- 4-(1H-pyrrol-1-yl)-N-[4-(trifluoromethoxy)phenyl]piperidine-1-carboxamide; Rattus norvegicus [Eldrup 2010]
- 4-(2,3-dihydro-1H-1,2,3-triazol-1-yl)-N-(2-phenylcyclopropyl)piperidine-1-carboxamide; Homo sapiens [Shen 2009d]
- 4-(2-cyanophenoxy)-N-(2,4-dichlorobenzyl)piperidine-1-carboxamide; Rattus norvegicus [Eldrup 2010]
- 4-(3-adamantan-1-yl-ureido) butyric acid; Homo sapiens [Gomez 2006]
- 4-(3-adamantan-1-yl-ureido) butyric acid methyl ester; Homo sapiens [Gomez 2006]
- 4-(3-benzoyloxiran-2-yl)benzoic acid (IC50 is above 0.5 mM); Homo sapiens, Mus musculus [Morisseau 1998]
- 4-(3-cyanophenoxy)-N-(2,4-dichlorobenzyl)piperidine-1-carboxamide; Rattus norvegicus, Mus musculus [Eldrup 2010, Marino 2009]
- 4-(3-cyclohexylureido)-butyric acid (binding structure analysis); Homo sapiens [Gomez 2006]
- 4-(3-cyclohexylureido)-butyric acid methyl ester; Homo sapiens [Gomez 2006]
- 4-(3-cyclohexylureido)-heptanoic acid (binding structure analysis); Homo sapiens [Gomez 2006]
- 4-(3-cyclohexylureido)-hexanoic acid (binding structure analysis); Homo sapiens [Gomez 2006]
- 4-(3-cyclohexylureido)-hexanoic acid methyl ester; Homo sapiens [Gomez 2006]
- 4-(3-hydroxy-4-methyl-1,2-oxazol-5-yl)-N-(2-phenylcyclopropyl)piperidine-1-carboxamide; Homo sapiens [Shen 2009d]
- 4-(3-methyl-1,2,4-oxadiazol-5-yl)-N-(2-phenylcyclopropyl)piperidine-1-carboxamide; Homo sapiens [Shen 2009d]
- 4-(4-chlorophenoxy)-N-(2,4-dichlorobenzyl)piperidine-1-carboxamide; Rattus norvegicus [Eldrup 2010]
- 4-(4-cyanophenoxy)-N-(2,4-dichlorobenzyl)piperidine-1-carboxamide; Rattus norvegicus [Eldrup 2010]
- 4-(4-methyl-4H-1,2,4-triazol-3-yl)-N-(2-phenylcyclopropyl)piperidine-1-carboxamide; Homo sapiens [Shen 2009d]
- 4-(5-[1-[(2-phenylcyclopropyl)carbamoyl]piperidin-4-yl]-1,2,4-oxadiazol-3-yl)benzoic acid; Homo sapiens [Shen 2009d]
- 4-(5-phenyl-3-[3-[3-(3-trifluoromethyl-phenyl)-ureido]-propyl]-pyrazol-1-yl)-benzenesulfonamide (dual inhibitor of cyclooxygenase-2 and soluble epoxide hydrolase); Homo sapiens [Hwang 2011]
- 4-(5-phenyl-3-[3-[3-(4-trifluoromethoxy-phenyl)-ureido]-propyl]-pyrazol-1-yl)-benzenesulfonamide (dual inhibitor of cyclooxygenase-2 and soluble epoxide hydrolase); Homo sapiens [Hwang 2011]
- 4-(5-phenyl-3-[3-[3-(4-trifluoromethyl-phenyl)-ureido]-propyl]-pyrazol-1-yl)-benzenesulfonamide (dual inhibitor of cyclooxygenase-2 and soluble epoxide hydrolase); Homo sapiens [Hwang 2011]
- 4-(5-phenyl-3-[3-[3-(4-trifluoromethyl-phenyl)-ureido]-propyl]-pyrazol-1-yl)-benzenesulfonamide (dual inhibitor of cyclooxygenase-2 and soluble epoxide hydrolase. Inhibitor shows the best pharmacokinetic profiles in both mice and rats. Following subcutaneous administration at 10 mg/kg, compound exhibits antiallodynic activity that is more effective than the same dose of either COX-2 inhibitor celecoxib or sEH inhibitor trans-4-[4-(3-adamantan-1-yl-ureido)-cyclohexyloxy]-benzoic acid alone, as well as coadministration of both inhibitors); Mus musculus [Hwang 2011]
- 4-([1-[(2,4-dichlorobenzyl)carbamoyl]piperidin-4-yl]oxy)benzoic acid; Rattus norvegicus [Eldrup 2010]
- 4-([3-(2-naphthyl)oxiran-2-yl]carbonyl)benzoic acid (IC50 is 0.00008 mM); Mus musculus [Morisseau 1998]
- 4-([3-(2-naphthyl)oxiran-2-yl]carbonyl)benzoic acid (IC50 is 0.00016 mM); Homo sapiens [Morisseau 1998]
- 4-([3-(4-fluorophenyl)oxiran-2-yl]carbonyl)benzoic acid (IC50 is 0.103 mM); Mus musculus [Morisseau 1998]
- 4-([3-(4-fluorophenyl)oxiran-2-yl]carbonyl)benzoic acid (IC50 is 0.113 mM); Homo sapiens [Morisseau 1998]
- 4-([cis-4-[(tricyclo[3.3.1.13,7]dec-1-ylcarbamoyl)amino]cyclohexyl]oxy)benzoic acid; Mus musculus [Marino 2009]
- 4-([trans-4-[(tricyclo[3.3.1.13,7]dec-1-ylcarbamoyl)amino]cyclohexyl]oxy)benzoic acid; Canis lupus familiaris, Homo sapiens [Tsai 2010]
- 4-(hydroxymethyl)-N-[4-(trifluoromethoxy)phenyl]piperidine-1-carboxamide; Rattus norvegicus [Eldrup 2010]
- 4-(trifluoromethyl)-N-[4-(trifluoromethyl)phenyl]-1,2-benzoxazol-3-amine; Homo sapiens [Shen 2009c]
- 4-[(3-phenyloxiran-2-yl)carbonyl]benzoic acid (IC50 is 0.073 mM); Mus musculus [Morisseau 1998]
- 4-[(3-phenyloxiran-2-yl)carbonyl]benzoic acid (IC50 is 0.144 mM); Homo sapiens [Morisseau 1998]
- 4-[(4-[[(3-methyladamantan-1-yl)carbamoyl]amino]cyclohexyl)oxy]benzoic acid; Homo sapiens [Burmistrov 2018]
- 4-[([1-[(2,4-dimethylphenyl)sulfonyl]piperidin-4-yl]carbonyl)amino]benzoic acid; Homo sapiens [Pecic 2013]
- 4-[1-[(4-chlorophenyl)carbamoyl]-3-phenylpiperidin-3-yl]butanoic acid; Homo sapiens, Rattus norvegicus [Shen 2009b]
- 4-[3-(4-fluorobenzoyl)oxiran-2-yl]benzoic acid (IC50 is above 0.5 mM); Homo sapiens, Mus musculus [Morisseau 1998]
- 4-[3-(isoquinolin-1-yl)-1,2,4-oxadiazol-5-yl]-N-(2-phenylcyclopropyl)piperidine-1-carboxamide; Homo sapiens [Shen 2009d]
- 4-[3-(pyridin-2-yl)-1,2,4-oxadiazol-5-yl]-N-(1,2,3,4-tetrahydronaphthalen-2-yl)piperidine-1-carboxamide; Homo sapiens [Shen 2009d]
- 4-[3-(pyridin-2-yl)-1,2,4-oxadiazol-5-yl]-N-(6,7,8,9-tetrahydro-5H-benzo[7]annulen-7-yl)piperidine-1-carboxamide; Homo sapiens [Shen 2009d]
- 4-[3-(pyridin-2-yl)-1,2,4-oxadiazol-5-yl]-N-[4-(trifluoromethyl)phenyl]piperidine-1-carboxamide; Homo sapiens [Shen 2009d]
- 4-[3-[4-(methylsulfonyl)phenyl]-1,2,4-oxadiazol-5-yl]-N-(2-phenylcyclopropyl)piperidine-1-carboxamide; Homo sapiens [Shen 2009d]
- 4-[5-(cyclohexylamino)-2-(4-ethylpiperazin-1-yl)imidazo[2,1-b][1,3,4]thiadiazol-6-yl]-2,6-dimethoxyphenol; Homo sapiens [Gurung 2018]
- 4-[[(1r,4r)-4-([[(adamantan-1-yl)methyl]carbamoyl]amino)cyclohexyl]oxy]benzoic acid; Homo sapiens, Mus musculus, Rattus norvegicus [Burmistrov 2018]
- 4-[[(1r,4r)-4-[[(3,5,7-trimethyladamantan-1-yl)carbamoyl]amino]cyclohexyl]oxy]benzoic acid; Homo sapiens, Mus musculus, Rattus norvegicus [Burmistrov 2018]
- 4-[[(1r,4r)-4-[[(3,5-dimethyladamantan-1-yl)carbamoyl]amino]cyclohexyl]oxy]benzoic acid; Homo sapiens, Mus musculus, Rattus norvegicus [Burmistrov 2018]
- 4-[[(1r,4r)-4-[[(3-chloroadamantan-1-yl)carbamoyl]amino]cyclohexyl]oxy]benzoic acid; Homo sapiens, Mus musculus, Rattus norvegicus [Burmistrov 2018]
- 4-[[(1r,4r)-4-[[(3-ethyladamantan-1-yl)carbamoyl]amino]cyclohexyl]oxy]benzoic acid; Homo sapiens, Mus musculus, Rattus norvegicus [Burmistrov 2018]
- 4-[[(1r,4r)-4-[[(3-methyladamantan-1-yl)carbamoyl]amino]cyclohexyl]oxy]benzoic acid; Homo sapiens, Mus musculus, Rattus norvegicus [Burmistrov 2018]
- 4-[[(2R,5R)-5-[[(2-oxoadamantan-1-yl)carbamoyl]amino]piperidin-2-yl]oxy]benzoic acid; Homo sapiens, Mus musculus, Rattus norvegicus [Burmistrov 2018]
- 4-[[([4-[(4-[(2-phenylethyl)amino]-6-[[(2R)-2-phenylpropyl]amino]-1,3,5-triazin-2-yl)amino]cyclohexyl]carbonyl)amino]methyl]benzoic acid; Mus musculus [Marino 2009]
- 4-[[4-([[4-(trifluoromethyl)phenyl]carbamoyl]amino)cyclohexyl]sulfonyl]benzoic acid; Mus musculus [Marino 2009]
- 4-[[4-(azepan-1-yl)-6-(methylamino)-1,3,5-triazin-2-yl]amino]-N-[2-(trifluoromethoxy)benzyl]cyclohexanecarboxamide; Mus musculus [Marino 2009]
- 4-[[cis-4-([[4-(trifluoromethoxy)phenyl]carbamoyl]amino)cyclohexyl]oxy]benzoic acid; Canis lupus familiaris, Homo sapiens [Tsai 2010]
- 4-azidochalcone oxide; Mus musculus [Prestwich 1985, Hammock 1986]
- 4-benzyl-3,4-dihydroquinoxalin-2(1H)-one; Homo sapiens [Amano 2014]
- 4-benzyl-N-(2,4-dichlorobenzyl)-4-hydroxypiperidine-1-carboxamide; Rattus norvegicus [Eldrup 2010]
- 4-benzyloxychalcone oxide; Mus musculus [Chang 1991]
- 4-bromo-4'-methoxychalcone (IC50: 0.00021 mM); Solanum tuberosum [Morisseau 2000]
- 4-bromo-4'-methoxychalcone (IC50: 0.00027 mM); Mus musculus [Morisseau 2000]
- 4-bromo-4'-methoxychalcone (IC50: 0.0048 mM); Arabidopsis thaliana [Morisseau 2000]
- 4-cyano-N-(2-(trifluoromethyl)benzyl)benzamide; Homo sapiens [Bloecher 2016]
- 4-cyano-N-[(3S)-3-(4-fluorophenyl)-3-[4-(methanesulfonyl)phenyl]propyl]benzamide; Homo sapiens [Gurung 2018]
- 4-cyano-N-[3,3-bis-(4-fluorophenyl)-propyl]-benzamide; Homo sapiens, Rattus norvegicus [Eldrup 2009]
- 4-fluoro-chalcone oxide (0.1 mM, 87% inhibition of epoxide hydrolase activity, 8% inhibition of phosphatase activity); Homo sapiens [Newman 2003]
- 4-fluorochalcone oxide; Mus musculus, Rattus norvegicus [Hammock 1986, Arand 1996, Chang 1991]
- 4-fluorochalcone oxide (87% inhibition at 0.1 mM, competitive substrate); Homo sapiens [Newman 2003]
- 4-fluorochalcone oxide (IC50 is 0.026 mM); Mus musculus [Dietze 1991]
- 4-fluorochalcone oxide (complete inhibition of recombinant and native enzyme at 0.057 mM); Solanum tuberosum [Stapleton 1994]
- 4-fluorochalcone oxide (inhibition of the epoxide hydrolase activity); Rattus norvegicus [Cronin 2003]
- 4-hydroxy-3,5-dimethoxybenzaldehyde (13.48% inhibition); Homo sapiens [Liu 2019]
- 4-hydroxy-3-methoxybenzaldehyde (19.25% inhibition); Homo sapiens [Liu 2019]
- 4-hydroxymercuribenzoate; Aspergillus niger [Morisseau 1999]
- 4-iodo-N-(2-(trifluoromethyl)-benzyl)benzamide; Homo sapiens [Bloecher 2016]
- 4-methyl-N-[4-(trifluoromethoxy)phenyl]piperidine-1-carboxamide; Rattus norvegicus [Eldrup 2010]
- 4-methylchalcone oxide; Mus musculus [Chang 1991]
- 4-nitrobenzenesulfonyl fluoride (47% inhibition at 1 mM at pH 7.4); Mus musculus [Dietze 1993a]

References:
[Wixtrom 1985] Wixtrom, R.N.; Hammock, B.D. Membrane-bound and soluble-fraction epoxide hydrolases (1985), Biochem. Pharmacol. Toxicol., 1, 1-93.
[Prestwich 1985] Prestwich, G.D.; Hammock, B.D. Rapid purification of cytosolic epoxide hydrolase from normal and clofibrate-treated animals by affinity chromatography (1985), Proc. Natl. Acad. Sci. USA, 82, 1663-1667.
[Hammock 1986] Hammock, B.D.; Prestwich, G.D.; Loury, D.N.; Cheung, P.Y.K.; Eng, W.S.; Park, S.K.; Moody, D.E.; Silva, M.H.; Wixtrom, R.N. Comparison of crude and affinity purified cytosolic epoxide hydrolases from hepatic tissue of control and clofibrate-fed mice (1986), Arch. Biochem. Biophys., 244, 292-309.
[Arand 1996] Arand, M.; Wagner, H.; Oesch, F. Asp333, Asp495, and His523 form the catalytic triad of rat soluble epoxide hydrolase (1996), J. Biol. Chem., 271, 4223-4229.
[Morisseau 1999] Morisseau, C.; Archelas, A.; Guitton, C.; Faucher, D.; Furstoss, R.; Baratti, J.C. Purification and characterization of a highly enantioselective epoxide hydrolase from Aspergillus niger (1999), Eur. J. Biochem., 263, 386-395.
[Chang 1991] Chang, C.; Gill, S.S. Purification and characterization of an epoxide hydrolase from the peroxisomal fraction of mouse liver (1991), Arch. Biochem. Biophys., 285, 276-284.
[Morisseau 2000] Morisseau, C.; Beetham, J.K.; Pinot, F.; Debernard, S.; Newman, J.W.; Hammock, B.D. Cress and potato soluble epoxide hydrolases: purification, biochemical characterization, and comparison to mammalian enzymes (2000), Arch. Biochem. Biophys., 378, 321-332.
[Newman 2003] Newman, J.W.; Morisseau, C.; Harris, T.R.; Hammock, B.D. The soluble epoxide hydrolase encoded by EPXH2 is a bifunctional enzyme with novel lipid phosphate phosphatase activity (2003), Proc. Natl. Acad. Sci. USA, 100, 1558-1563.
[Morisseau 1998] Morisseau, C.; Du, G.; Newman, J.W.; Hammock, B.D. Mechanism of mammalian soluble epoxide hydrolase inhibition by chalcone oxide derivatives (1998), Arch. Biochem. Biophys., 356, 214-228.
[Dietze 1991] Dietze, E.C.; Kuwano, E.; Casa, J.; Hammock, B.D. Inhibition of cytosolic epoxide hydrolase by trans-3-phenylglycidols (1991), Biochem. Pharmacol., 42, 1163-1175.
[Dietze 1993a] Dietze, E.C.; Stephens, J.; Magdalou, J.; Bender, D.M.; Moyer, M.; Fowler, B.; Hammock, B.D. Inhibition of human and murine cytosolic epoxide hydrolase by group-selective reagents (1993), Comp. Biochem. Physiol. B, 104, 299-308.
[Dietze 1993b] Dietze, E.D.; Kuwano, E.; Hammock, B.D. The interaction of cytosolic epoxide hydrolase with chiral epoxides (1993), Int. J. Biochem., 25, 43-52.
[Stapleton 1994] Stapleton, A.; Beetham, J.K.; Pinot, F.; Garbarino, J.E.; Rockhold, D.R.; Friedman, M.; Hammock, B.D.; Belknap, W.R. Cloning and expression of soluble epoxide hydrolase from potato (1994), Plant J., 6, 251-258.
[Cronin 2003] Cronin, A.; Mowbray, S.; Duerk, H.; Homburg, S.; Fleming, I.; Fisslthaler, B.; Oesch, F.; Arand, M. The N-terminal domain of mammalian soluble epoxide hydrolase is a phosphatase (2003), Proc. Natl. Acad. Sci. USA, 100, 1552-1557.
[Gomez 2006] Gomez, G.A.; Morisseau, C.; Hammock, B.D.; Christianson, D.W. Human soluble epoxide hydrolase: structural basis of inhibition by 4-(3-cyclohexylureido)-carboxylic acids (2006), Protein Sci., 15, 58-64.
[Anandan 2009] Anandan, S.K.; Do, Z.N.; Webb, H.K.; Patel, D.V.; Gless, R.D. Non-urea functionality as the primary pharmacophore in soluble epoxide hydrolase inhibitors (2009), Bioorg. Med. Chem. Lett., 19, 1066-1070.
[Xie 2009] Xie, Y.; Liu, Y.; Gong, G.; Smith, D.H.; Yan, F.; Rinderspacher, A.; Feng, Y.; Zhu, Z.; Li, X.; Deng, S.X.; Branden, L.; Vidovi?, D.; Chung, C.; Schuerer, S.; Morisseau, C.; Hammock, B.D.; Landry, D.W. Discovery of potent non-urea inhibitors of soluble epoxide hydrolase (2009), Bioorg. Med. Chem. Lett., 19, 2354-2359.
[Luria 2009] Luria, A.; Morisseau, C.; Tsai, H.J.; Yang, J.; Inceoglu, B.; De Taeye, B.; Watkins, S.M.; Wiest, M.M.; German, J.B.; Hammock, B.D. Alteration in plasma testosterone levels in male mice lacking soluble epoxide hydrolase (2009), Am. J. Physiol. Endocrinol. Metab., 297, E375-E383.
[Shen 2009a] Shen, H.C.; Ding, F.X.; Wang, S.; Xu, S.; Chen, H.S.; Tong, X.; Tong, V.; Mitra, K.; Kumar, S.; Zhang, X.; Chen, Y.; Zhou, G.; Pai, L.Y.; Alonso-Galicia, M.; Chen, X.; Zhang, B.; Tata, J.R.; Berger, J.P.; Colletti, S.L. Discovery of spirocyclic secondary amine-derived tertiary ureas as highly potent, selective and bioavailable soluble epoxide hydrolase inhibitors (2009), Bioorg. Med. Chem. Lett., 19, 3398-3404.
[Shen 2009b] Shen, H.C.; Ding, F.X.; Deng, Q.; Xu, S.; Chen, H.S.; Tong, X.; Tong, V.; Zhang, X.; Chen, Y.; Zhou, G.; Pai, L.Y.; Alonso-Galicia, M.; Zhang, B.; Roy, S.; Tata, J.R.; Berger, J.P.; Colletti, S.L. Discovery of 3,3-disubstituted piperidine-derived trisubstituted ureas as highly potent soluble epoxide hydrolase inhibitors (2009), Bioorg. Med. Chem. Lett., 19, 5314-5320.
[Shen 2009c] Shen, H.C.; Ding, F.X.; Deng, Q.; Xu, S.; Tong, X.; Zhang, X.; Chen, Y.; Zhou, G.; Pai, L.Y.; Alonso-Galicia, M.; Roy, S.; Zhang, B.; Tata, J.R.; Berger, J.P.; Colletti, S.L. A strategy of employing aminoheterocycles as amide mimics to identify novel, potent and bioavailable soluble epoxide hydrolase inhibitors (2009), Bioorg. Med. Chem. Lett., 19, 5716-5721.
[Eldrup 2010] Eldrup, A.B.; Soleymanzadeh, F.; Farrow, N.A.; Kukulka, A.; De Lombaert, S. Optimization of piperidyl-ureas as inhibitors of soluble epoxide hydrolase (2010), Bioorg. Med. Chem. Lett., 20, 571-575.
[Marino 2009] Marino, J.P. Soluble epoxide hydrolase, a target with multiple opportunities for cardiovascular drug discovery (2009), Curr. Top. Med. Chem., 9, 452-463.
[Tsai 2010] Tsai, H.J.; Hwang, S.H.; Morisseau, C.; Yang, J.; Jones, P.D.; Kasagami, T.; Kim, I.H.; Hammock, B.D. Pharmacokinetic screening of soluble epoxide hydrolase inhibitors in dogs (2010), Eur. J. Pharm. Sci., 40, 222-238.
[Barbosa-Sicard 2009] Barbosa-Sicard, E.; Froemel, T.; Keserue, B.; Brandes, R.P.; Morisseau, C.; Hammock, B.D.; Braun, T.; Krueger, M.; Fleming, I. Inhibition of the soluble epoxide hydrolase by tyrosine nitration (2009), J. Biol. Chem., 284, 28156-28163.
[Shen 2009d] Shen, H.; Ding, F.; Wang, S.; Deng, Q.; Zhang, X.; Chen, Y.; Zhou, G.; Xu, S.; Chen, H.; Tong, X.; Tong, V.; Mitra, K.; Kumar, S.; Tsai, C.; Stevenson, A.; Pai, L.; Alonso-Galicia, M.; Chen, X.; Soisson, S.; Roy, S.; Zhang, B.; Tata, J.; Berger, J.; Colle Discovery of a highly potent, selective, and bioavailable soluble epoxide hydrolase inhibitor with excellent ex vivo target engagement (2009), J. Med. Chem., 52, 5009-5012.
[Falck 2009] Falck, J.; Kodela, R.; Manne, R.; Atcha, K.; Puli, N.; Dubasi, N.; Manthati, V.; Capdevila, J.; Yi, X.; Goldman, D.; Morisseau, C.; Hammock, B.; Campbell, W. 14,15-Epoxyeicosa-5,8,11-trienoic acid (14,15-EET) surrogates containing epoxide bioisosteres: Influence upon vascular relaxation and soluble epoxide hydrolase inhibition (2009), J. Med. Chem., 52, 5069-5075.
[Eldrup 2009] Eldrup, A.B.; Soleymanzadeh, F.; Taylor, S.J.; Muegge, I.; Farrow, N.A.; Joseph, D.; McKellop, K.; Man, C.C.; Kukulka, A.; De Lombaert, S. Structure-based optimization of arylamides as inhibitors of soluble epoxide hydrolase (2009), J. Med. Chem., 52, 5880-5895.
[Hwang 2011] Hwang, S.H.; Wagner, K.M.; Morisseau, C.; Liu, J.Y.; Dong, H.; Wecksler, A.T.; Hammock, B.D. Synthesis and structure-activity relationship studies of urea-containing pyrazoles as dual inhibitors of cyclooxygenase-2 and soluble epoxide hydrolase (2011), J. Med. Chem., 54, 3037-3050.
[Pecic 2013] Pecic, S.; Pakhomova, S.; Newcomer, M.E.; Morisseau, C.; Hammock, B.D.; Zhu, Z.; Rinderspacher, A.; Deng, S.X. Synthesis and structure-activity relationship of piperidine-derived non-urea soluble epoxide hydrolase inhibitors (2013), Bioorg. Med. Chem. Lett., 23, 417-421.
[Amano 2014] Amano, Y.; Yamaguchi, T.; Tanabe, E. Structural insights into binding of inhibitors to soluble epoxide hydrolase gained by fragment screening and X-ray crystallography (2014), Bioorg. Med. Chem., 22, 2427-2434.
[Lee 2014] Lee, K.S.; Liu, J.Y.; Wagner, K.M.; Pakhomova, S.; Dong, H.; Morisseau, C.; Fu, S.H.; Yang, J.; Wang, P.; Ulu, A.; Mate, C.A.; Nguyen, L.V.; Hwang, S.H.; Edin, M.L.; Mara, A.A.; Wulff, H.; Newcomer, M.E.; Zeldin, D.C.; Hammock, B.D. Optimized inhibitors of soluble epoxide hydrolase improve in vitro target residence time and in vivo efficacy (2014), J. Med. Chem., 57, 7016-7030.
[Burmistrov 2018] Burmistrov, V.; Morisseau, C.; Harris, T.R.; Butov, G.; Hammock, B.D. Effects of adamantane alterations on soluble epoxide hydrolase inhibition potency, physical properties and metabolic stability (2018), Bioorg. Chem., 76, 510-527 .
[Amano 2015] Amano, Y.; Tanabe, E.; Yamaguchi, T. Identification of N-ethylmethylamine as a novel scaffold for inhibitors of soluble epoxide hydrolase by crystallographic fragment screening (2015), Bioorg. Med. Chem., 23, 2310-2317 .
[Takai 2015] Takai, K.; Chiyo, N.; Nakajima, T.; Nariai, T.; Ishikawa, C.; Nakatani, S.; Ikeno, A.; Yamamoto, S.; Sone, T. Three-dimensional rational approach to the discovery of potent substituted cyclopropyl urea soluble epoxide hydrolase inhibitors (2015), Bioorg. Med. Chem. Lett., 25, 1705-1708 .
[Gurung 2018] Gurung, A.B.; Mayengbam, B.; Bhattacharjee, A. Discovery of novel drug candidates for inhibition of soluble epoxide hydrolase of arachidonic acid cascade pathway implicated in atherosclerosis (2018), Comput. Biol. Chem., 74, 1-11 .
[Kim 2018] Kim, J.H.; Cho, I.S.; Ryu, J.; Lee, J.S.; Kang, J.S.; Kang, S.Y.; Kim, Y.H. In vitro and in silico investigation of anthocyanin derivatives as soluble epoxide hydrolase inhibitors (2018), Int. J. Biol. Macromol., 112, 961-967 .
[Liu 2019] Liu, Z.B.; Sun, C.P.; Xu, J.X.; Morisseau, C.; Hammock, B.D.; Qiu, F. Phytochemical constituents from Scutellaria baicalensis in soluble epoxide hydrolase inhibition kinetics and interaction mechanism merged with simulations (2019), Int. J. Biol. Macromol., 133, 1187-1193 .
[Bloecher 2016] Bloecher, R.; Lamers, C.; Wittmann, S.K.; Merk, D.; Hartmann, M.; Weizel, L.; Diehl, O.; Brueggerhoff, A.; Boss, M.; Kaiser, A.; Schader, T.; Goebel, T.; Grundmann, M.; Angioni, C.; Heering, J.; Geisslinger, G.; Wurglics, M.; Kostenis, E.; Bruene, B.; Steinhilber, D.; Schubert-Zsilavecz, M.; Kahn, K.a.h.n.t. N-Benzylbenzamides a novel merged scaffold for orally available dual soluble epoxide hydrolase/peroxisome proliferator-activated receptor gamma modulators (2016), J. Med. Chem., 59, 61-81 .
[Butov 2017a] Butov, G.; Burmistrov, V.; Danilov, D. Synthesis and properties of 1-(R-adamant-1-yl)-3-(1-propionylpiperidin-4-yl)ureas and 4-({4-[3-(R-adamant-1-yl)ureido]cyclohexyl}oxy)benzoic acids, efficient target-oriented human soluble epoxide hydrolase inhibitors (2017), Russ. Chem. Bull., 66, 1876-1880 .